Reaction: alpha-Kdo-(2->4)-alpha-Kdo-(2->6)-lipid IVA (E. coli) + L-1-PHOSPHATIDYL-ETHANOLAMINE = DIACYLGLYCEROL + 7-O-[2-aminoethoxy(hydroxy)phosphoryl]-alpha-Kdo-(2->4)-alpha-Kdo-(2->6)-lipid IVA (E. coli)
Mass and charge balanced.

The same reaction in each source database:
- ModelSEED: kdo2-lipid iva + L-1-PHOSPHATIDYL-ETHANOLAMINE = DIACYLGLYCEROL + phosphatidylethanolamine-KDO2-lipidA

Names: RXN0-4581.c; RXN0-4581.p; Kdo2-lipid A phosphoethanolamine 7''-transferase
EC numbers: 2.7.8.42 (Kdo2-lipid A phosphoethanolamine 7''-transferase)
Source identifiers: ModelSEED rxn26084, ModelSEED rxn26085
MetaNetX MNXR177664
